usp37 (ZFIN:ZDB-GENE-061013-802)
Organism: Danio rerio
Type: Gene Ontology causal activity model

Annotated activities:
- usp37 acts causally upstream of or within central nervous system morphogenesis [PMID 20040115]
- usp37 acts causally upstream of or within cranial skeletal system development [PMID 28450118]